Ortholog: guanine nucleotide-binding protein G(I)/G(S)/G(O) subunit gamma-13
KEGG ortholog K04547
Symbol: GNG13

## Pathways
  Ras signaling pathway (map04014)
  Chemokine signaling pathway (map04062)
  Hormone signaling (map04081)
  Neuroactive ligand signaling (map04082)
  PI3K-Akt signaling pathway (map04151)
  Apelin signaling pathway (map04371)
  Circadian entrainment (map04713)
  Retrograde endocannabinoid signaling (map04723)
  Glutamatergic synapse (map04724)
  Cholinergic synapse (map04725)
  Serotonergic synapse (map04726)
  GABAergic synapse (map04727)
  Dopaminergic synapse (map04728)
  Olfactory transduction (map04740)
  Taste transduction (map04742)
  Phototransduction - fly (map04745)
  map04900 (map04900)
  Relaxin signaling pathway (map04926)
  Morphine addiction (map05032)
  Alcoholism (map05034)
  Human cytomegalovirus infection (map05163)
  Kaposi sarcoma-associated herpesvirus infection (map05167)
  Human immunodeficiency virus 1 infection (map05170)
  Pathways in cancer (map05200)

## Functional classification
  KEGG Orthology (KO) > Brite Hierarchies > Protein families: signaling and cellular processes > GTP-binding proteins
  GTP-binding proteins > Heterotrimeric G-proteins > Gamma Subunits > Gamma [OT]

## Genes in model organisms
  Homo sapiens (human): GNG13
  Mus musculus (house mouse): Gng13
  Drosophila melanogaster (fruit fly): Ggamma30A
  Caenorhabditis elegans (nematode): gpc-2
  Rattus norvegicus (rat): Gng13
  Danio rerio (zebrafish): gng13a, gng13b

## References
  Schulz S et al. A novel Ggamma isolated from Drosophila constitutes a visual G protein gamma subunit of the fly compound eye. J Biol Chem 274:37605-10 (1999) doi:10.1074/jbc.274.53.37605
  Huang L et al. Ggamma13 colocalizes with gustducin in taste receptor cells and mediates IP3 responses to bitter denatonium. Nat Neurosci 2:1055-62 (1999) doi:10.1038/15981
